m-Cresol: biotransformation pathway (enviPath, EAWAG-BBD)

Cresol is a mixture of o-, p-, and m-cresol, and is obtained from coal tar or petroleum. These isomers are used as a disinfectants, textile scouring agents, surfactants and as intermediates in the manufacture of salicylaldehyde, coumarin, and herbicides. Creosote is a less refined petrochemical mixture containing cresol. It is used as a fungicide and a wood preservative for railroad ties, telephone poles, and marine pilings. Despite their chemical similarity, cresol isomers are degraded by bacteria through different pathways. One intermediate in this pathway, 3-hydroxybenzyl alcohol, is also an intermediate in the biosynthetic pathway of patulin ([http://www.ncbi.nlm.nih.gov/pubmed/6988382|Grootwassink & Gaucher, 1980]), a toxin and antiviral agent produced by some molds such as Penicillium patulinum. When grown on m-cresol as a sole carbon source, P. putida 9869 metabolizes the compound via the meta pathway with 3-methylcatechol as an intermediate ([http://www.ncbi.nlm.nih.gov/pubmed/1123316|Hopper et al., 1975]). It has been shown that Pseudomonas picketti also degrade m-cresol via 3-methylcatechol, as presented in the Toluene Pathway ([http://www.ncbi.nlm.nih.gov/pubmed/1892384|Shields et al., 1991]). [http://www.ncbi.nlm.nih.gov/pubmed/1123316|Hopper and Taylor (1974)] have also reported that P. putida 9869, when grown on 3,5-xylenol as a sole carbon source, metabolizes m-cresol via the gentisate pathway, as depicted in this text map. The genes coding for these enzymes are believed to be contained on a plasmid larger than the TOL plasmid which codes enzymes capable of degrading a many aromatic compounds ([http://www.ncbi.nlm.nih.gov/pubmed/6989805|Hopper et al., 1980]).

Transformation steps:
1. 3-Hydroxytoluene (CC1=CC=CC(=C1)O) => 3-Hydroxybenzyl alcohol (C1=CC(=CC(=C1)CO)O)
2. 3-Hydroxybenzyl alcohol (C1=CC(=CC(=C1)CO)O) => 3-Hydroxybenzaldehyde (C1=CC(=CC(=C1)C=O)O); rule bt0001-3568 SMIRKS [H][#8:2][C:1]([H:5])([H])[#1,#6:6]>>[H:5][#6:1](-[#1,#6:6])=[O:2]
3. 3-Hydroxybenzaldehyde (C1=CC(=CC(=C1)C=O)O) => 3-Hydroxybenzoate (C1=CC(=CC(=C1)C(=O)[O-])O); rule bt0003-1196 SMIRKS [H][#6:1](-[#6:5])=[O:4]>>[#6:5]-[#6:1](-[#8-])=[O:4]
4. 3-Hydroxybenzoate (C1=CC(=CC(=C1)C(=O)[O-])O) => 3,4-Dihydroxybenzoate (C1=C(C=C(C(=C1)O)O)C(=O)[O-]); rule bt0014-4215 SMIRKS [H][c:1]1[c:8][#6,#7;a:7][c:6][c:5][c:4]1-[#8;!$([O;H1]c1cccc([O;H1])c1):9][H]>>[#8:9]([H])-[c:4]1[c:5][c:6][#6,#7;a:7][c:8][c:1]1-[#8]([H])
5. 3-Hydroxybenzoate (C1=CC(=CC(=C1)C(=O)[O-])O) => Gentisate (C1=C(C=C(C(=C1)O)C(=O)[O-])O); rule bt0064-3707 SMIRKS [H:10][#8:9]-[c:4]1[c;R1:5][c;R1:6][c:1]([H])[c;R1:7][c;R1:8]1>>[H:10][#8:9]-[c:4]1[c;R1:5][c;R1:6][c:1](-[#8])[c;R1:7][c;R1:8]1